Organism: Escherichia coli str. K-12 substr. MG1655
Source: Abasy Atlas
Method: natural decomposition of the regulatory network into locally independent modules

Genes:
- erpA: essential respiratory protein A
- iscA: iron-sulfur cluster assembly protein
- iscR: IscR DNA-binding transcriptional dual regulator
- iscS: cysteine desulfurase monomer
- iscU: scaffold protein for iron-sulfur cluster assembly
- rnlA: CP4-57 prophage; RNase LS, toxin of the RnlAB toxin-antitoxin system
- rnlB: CP4-57 prophage; antitoxin of the RnlA-RnlB toxin-antitoxin system
- selO

Regulatory module: Module M56.51: cysteine metabolic process
Enriched processes: cysteine metabolic process (GO:0006534, q = 3.8e-02); iron-sulfur cluster assembly (GO:0016226, q = 2.0e-06); tRNA pseudouridine synthesis (GO:0031119, q = 4.8e-02); negative regulation of endoribonuclease activity (GO:0060702, q = 4.8e-02)
